MNXR159760: reaction in the MetaNetX namespace

Reaction: 4-acetamidophenol + O2 + NADPH = N-acetyl-1,4-benzoquinone imine + NADP(+) + H2O
Not balanced or not checked.
Compounds:
- 4-acetamidophenol (MNXM1944; chebi:46195), C8H9NO2, charge 0, SMILES CC(=O)NC1=CC=C(O)C=C1
- O2 (MNXM735438; chebi:15379), O2, charge 0, SMILES O=O
- NADPH (MNXM738702; chebi:57783), C21H26N7O17P3, charge -4, SMILES NC(=O)C1=CN([C@@H]2O[C@H](COP(=O)([O-])OP(=O)([O-])OC[C@H]3O[C@@H](N4C=NC5=C4N=CN=C5N)[C@H](OP(=O)([O-])[O-])[C@@H]3O)[C@@H](O)[C@H]2O)C=CC1
- N-acetyl-1,4-benzoquinone imine (MNXM4048; chebi:29132), C8H7NO2, charge 0, SMILES CC(=O)N=C1C=CC(=O)C=C1
- NADP(+) (MNXM5; chebi:58349), C21H25N7O17P3, charge -3, SMILES NC(=O)C1=CC=C[N+]([C@@H]2O[C@H](COP(=O)([O-])OP(=O)([O-])OC[C@H]3O[C@@H](N4C=NC5=C4N=CN=C5N)[C@H](OP(=O)([O-])[O-])[C@@H]3O)[C@@H](O)[C@H]2O)=C1
- H2O (WATER; mnx:WATER), H2O, charge 0, SMILES [H]O[H]

The same reaction in each source database:
- BiGG NAPQIhr: H2O H2O + Nicotinamide adenine dinucleotide phosphate + NAPQI = H+ + Nicotinamide adenine dinucleotide phosphate - reduced + O2 O2 + Acetaminophen/paracetamol
- VMH NAPQIhr: O2 + h + Nicotinamide adenine dinucleotide phosphate - reduced + acetaminophen/ paracetamol => Water + Nicotinamide adenine dinucleotide phosphate + NAPQI
